PVR (PVR cell adhesion molecule)
Homo sapiens, PhosphoSitePlus regulatory sites

Protein type: Immunoglobulin superfamily; Membrane protein, integral; Motility/polarity/chemotaxis; Receptor, misc.
UniProt: P15151

Modified sites with a known effect (1):
- Y398 phosphorylation: SANGHVSySAVSREN | function: molecular association, regulation | PMID 15194502
